Hypothetical enniatin biosynthetic pathway
Enniatin Mycotoxins in Food: A Systematic Review of Global Occurrence, Biosynthesis, and Toxicological Impacts on In
Vitro Human Cell Models. France Coulet, et al. Compr Rev Food Sci Food Saf. 2025 Sep 14;24(5). PMC12433590, F5

Hypothetical enniatin biosynthetic pathway. The first step involves the desamination of l‐valine to 2‐ketoisovaleric acid, followed by its NAD(P)H‐dependent reduction to d‐hydroxyisovaleric acid catalyzed by the ketoisovalerate reductase (KivR) enzyme, encoded by the kivr gene. d‐Hydroxyisovalerate is then activated and incorporated by the nonribosomal peptide synthetase (NRPS) ESYN1, which consists of two modules. Each module contains a set of functional domains, including adenylation (A), thiolation (T), condensation (C), N‐methyltransferase (M), and a final cyclization (C3) domain. These modules enable the stepwise assembly of the hexadepsipeptide compound. Adapted from Richter et al. (2014), Süssmuth et al. (2010), and Gautier et al. (2020)

Candidate Homo sapiens genes, from OCR of the figure and alias matching: C2, DECR1, C1QA, C1QB, C1QC, C1R, C1S, ADRA1D, ATP8A2, GPR162, ACSM3
